SEPTIN7P14 (Homo sapiens): relations recorded in Comparative Toxicogenomics Database

SEPTIN7P14 is affected by bisphenol A [PMID 31601247]; fulvestrant [PMID 31601247].